N-acetylputrescinium (Homo sapiens): relations recorded in Recon X
Pathway Commons derived these pairs by rule from the database's reactions. Any PMIDs belong to those reactions, and may not test the pair.

N-acetylputrescinium is produced from 1,4-butanediammonium [PMID 12803540]; acetyl-CoA(4-) [PMID 12803540].
N-acetylputrescinium is used to produce 4-acetamidobutanal [PMID 4156831]; ammonium [PMID 4156831]; hydrogen peroxide [PMID 4156831].